Pathway figure: Compound 6b for promoting apoptosis of HepG2 cells
Paper: Amino Acid Derivatives of Ginsenoside AD-2 Induce HepG2 Cell Apoptosis by Affecting the Cytoskeleton. Lizhen Lin, et al. Molecules. 2023 Nov;28(21). PMC10650444, F8
Possible Homo sapiens genes, matched automatically to the figure's text: NSD2, MDM2, BAX

Caption: Proposed mechanism of compound 6b for promoting apoptosis of HepG2 cells. To enhance the anti-hepatoma activity of AD-2, the amino acid derivatives of AD-2 were introduced in the previous work. The amino acid derivative 6b with high efficacy and low toxicity was screened by MTT assay. It has an excellent ability to resist the proliferation of hepatoma cell HepG2. The mechanism study found that 6b could destroy the cytoskeleton, regulate the MDM2/p53 signaling pathway, increase the expression level of Bax/Bcl-2, and activate Caspase3/8 system, thus causing apoptosis, which was also verified by flow cytometry
